MNXR200693: reaction in the MetaNetX namespace

Reaction: H(+) [side 1] + ADP [side 1] + a linear malto-oligosaccharide [side 1] + phosphate [side 1] = ATP [side 1] + a linear malto-oligosaccharide [side 2] + H2O [side 1]
Mass and charge balanced. Transport between compartments.
Compounds:
- H(+) (MNXM1; mnx:PROTON), H, charge 1, SMILES [H+]
- ADP (MNXM40333; chebi:456216), C10H12N5O10P2, charge -3, SMILES NC1=NC=NC2=C1N=CN2[C@@H]1O[C@H](COP(=O)([O-])OP(=O)([O-])[O-])[C@@H](O)[C@H]1O
- a linear malto-oligosaccharide (MNXM8843; metacycM:Linear-Malto-Oligosaccharides), C24H41O21*, charge 0, SMILES [*]O[C@@H]1O[C@H](CO)[C@@H](O[C@@H]2O[C@H](CO)[C@@H](O[C@@H]3O[C@H](CO)[C@@H](O[C@H]4O[C@H](CO)[C@@H](O)[C@H](O)[C@H]4O)[C@H](O)[C@H]3O)[C@H](O)[C@H]2O)[C@H](O)[C@H]1O
- phosphate (MNXM9; chebi:43474), HO4P, charge -2, SMILES [H]OP(=O)([O-])[O-]
- ATP (MNXM3; chebi:30616), C10H12N5O13P3, charge -4, SMILES NC1=NC=NC2=C1N=CN2[C@@H]1O[C@H](COP(=O)([O-])OP(=O)([O-])OP(=O)([O-])[O-])[C@@H](O)[C@H]1O
- H2O (WATER; mnx:WATER), H2O, charge 0, SMILES [H]O[H]

The same reaction in each source database:
- MetaCyc TRANS-RXN-1558: a linear malto-oligosaccharide [outside] + ATP [inside] + H2O [inside] => a linear malto-oligosaccharide [inside] + ADP [inside] + phosphate [inside] + H+ [inside]
